Text mining of the figure suggests these Homo sapiens genes: LRP6, SIK2, PHLPP2, IDH1

Caption: Effects of SIK2 on Wnt/β-catenin signaling pathway. SIKs, salt inducible kinases; Fz, Frizzled; GSK3, glycogen synthase kinase 3; LRP, low density lipoprotein receptor-related protein
Paper: Roles of salt-inducible kinases in cancer (Review). Shenghui Feng, et al. Int J Oncol. 2023 Nov;63(5). PMC10546379, F7
Pathway figure: SIK2 on Wnt/Beta-catenin signaling pathway
